MNXR160857: Phospholipase A2 (22:6(4Z,7Z,10Z,13Z,16Z,19Z)/16:0) (phosphatidylcholine)

Reaction: hexadecanoate + 1-22:6(4Z,7Z,10Z,13Z,16Z,19Z)-2-lysophosphatidylcholine = Phosphatidylcholine(22:6(4Z,7Z,10Z,13Z,16Z,19Z)/16:0) + H2O
Not balanced or not checked.
Compounds:
- hexadecanoate (MNXM108; chebi:7896), C16H31O2, charge -1, SMILES CCCCCCCCCCCCCCCC(=O)[O-]
- 1-22:6(4Z,7Z,10Z,13Z,16Z,19Z)-2-lysophosphatidylcholine (MNXM1091655; biggM:1agpc226)
- Phosphatidylcholine(22:6(4Z,7Z,10Z,13Z,16Z,19Z)/16:0) (MNXM1093810; biggM:pc226n3160)
- H2O (WATER; mnx:WATER), H2O, charge 0, SMILES [H]O[H]

The same reaction in each source database:
- BiGG PLA2PC_DHA_PALM_c (Phospholipase A2 (22:6(4Z,7Z,10Z,13Z,16Z,19Z)/16:0) (phosphatidylcholine)): H+ + Hexadecanoate (n-C16:0) + 1-22:6(4Z,7Z,10Z,13Z,16Z,19Z)-2-lysophosphatidylcholine = H2O H2O + Phosphatidylcholine(22:6(4Z,7Z,10Z,13Z,16Z,19Z)/16:0)
